Pathway: 1,6-anhydro-N-acetylmuramate degradation
Organism: Escherichia coli O17:K52:H18 (strain UMN026 / ExPEC)

Class: Amino-sugar metabolism

Member: Anhydro-N-acetylmuramic acid kinase, gene anmK (ECUMN_1931), UniProt B7NB94, EC 2.7.1.170
  1,6-anhydro-N-acetyl-beta-muramate + ATP + H2O = N-acetyl-D-muramate 6-phosphate + ADP + H(+) [RHEA:24952]
  Evidence for the pathway: by sequence model
Member: N-acetylmuramic acid 6-phosphate etherase, gene murQ (ECUMN_2749), UniProt B7N618, EC 4.2.1.126
  N-acetyl-D-muramate 6-phosphate + H2O = N-acetyl-D-glucosamine 6-phosphate + (R)-lactate [RHEA:26410]
  Function: Specifically catalyzes the cleavage of the D-lactyl ether substituent of MurNAc 6-phosphate, producing GlcNAc 6-phosphate and D-lactate. Together with AnmK, is also required for the utilization of anhydro-N-acetylmuramic acid (anhMurNAc) either imported from the medium or derived from its own cell wall murein, and thus plays a role in cell wall recycling.
  Evidence for the pathway: by sequence model
